MNXR169974: reaction in the MetaNetX namespace

Reaction: UDP + H(+) + 17beta-estradiol 4-O-(beta-D-glucuronate) = UDP-alpha-D-glucuronate + 4-hydroxy-17beta-estradiol
Mass and charge balanced.
Compounds:
- UDP (MNXM1102128; chebi:58223), C9H11N2O12P2, charge -3, SMILES O=C1C=CN([C@@H]2O[C@H](COP(=O)([O-])OP(=O)([O-])[O-])[C@@H](O)[C@H]2O)C(=O)N1
- H(+) (MNXM1; mnx:PROTON), H, charge 1, SMILES [H+]
- 17beta-estradiol 4-O-(beta-D-glucuronate) (MNXM745108; chebi:136937), C24H31O9, charge -1, SMILES C[C@]12CC[C@@H]3C4=CC=C(O)C(O[C@@H]5O[C@H](C(=O)[O-])[C@@H](O)[C@H](O)[C@H]5O)=C4CC[C@H]3[C@@H]1CC[C@@H]2O
- UDP-alpha-D-glucuronate (MNXM1104890; chebi:58052), C15H19N2O18P2, charge -3, SMILES O=C1C=CN([C@@H]2O[C@H](COP(=O)([O-])OP(=O)([O-])O[C@H]3O[C@H](C(=O)[O-])[C@@H](O)[C@H](O)[C@H]3O)[C@@H](O)[C@H]2O)C(=O)N1
- 4-hydroxy-17beta-estradiol (MNXM1371192; chebi:62845), C18H24O3, charge 0, SMILES C[C@]12CC[C@@H]3C4=CC=C(O)C(O)=C4CC[C@H]3[C@@H]1CC[C@@H]2O

The same reaction in each source database:
- Rhea 53040: 4-hydroxy-17beta-estradiol + UDP-alpha-D-glucuronate = 17beta-estradiol 4-O-(beta-D-glucuronate) + UDP + H(+)
